Reaction: Cutin monomer (MNXM16935) = cutins (MNXM8470) + H2O (WATER)
Not balanced or not checked.
Compounds:
- Cutin monomer (MNXM16935; keggC:C07300)
- cutins (MNXM8470; chebi:23417)
- H2O (WATER; mnx:WATER), H2O, charge 0, SMILES [H]O[H]

The same reaction in each source database:
- KEGG: Cutin + H2O <=> Cutin monomer
- MetaCyc: H2O + a cutin => a cutin monomer
- ModelSEED: H2O + Cutin = Cutin monomer
- ModelSEED: H2O + Cutins = Cutin-Monomers

Names: cutin hydrolase; R05793; cutinase; 3.1.1.74-RXN.c
EC numbers: 3.1.1.74 (cutinase)
Source identifiers: KEGG R05793, MetaCyc 3.1.1.74-RXN, ModelSEED rxn06970, ModelSEED rxn17780
MetaNetX MNXR109841
